Chorismate biosynthesis in Enterobacter agglomerans (Erwinia herbicola) (Pantoea agglomerans)

Class: Metabolic intermediate biosynthesis

Sub-pathway: chorismate from D-erythrose 4-phosphate and phosphoenolpyruvate
Step 1 of 7: Phospho-2-dehydro-3-deoxyheptonate aldolase, Tyr-sensitive, gene aroF, UniProt Q02285, EC 2.5.1.54
  D-erythrose 4-phosphate + phosphoenolpyruvate + H2O = 7-phospho-2-dehydro-3-deoxy-D-arabino-heptonate + phosphate [RHEA:14717]
  Location: Cytoplasm
Step 1 of 7: Phospho-2-dehydro-3-deoxyheptonate aldolase, Trp-sensitive, gene aroH, UniProt O54459, EC 2.5.1.54
  D-erythrose 4-phosphate + phosphoenolpyruvate + H2O = 7-phospho-2-dehydro-3-deoxy-D-arabino-heptonate + phosphate [RHEA:14717]
  Location: Cytoplasm
  Function: Stereospecific condensation of phosphoenolpyruvate (PEP) and D-erythrose-4-phosphate (E4P) giving rise to 3-deoxy-D-arabino-heptulosonate-7-phosphate (DAHP).
